pyruvate synthase
Rhea reaction RHEA:12765

Enzyme classification: EC 1.2.7.1, pyruvate synthase
Equation: 2 oxidized [2Fe-2S]-[ferredoxin] + pyruvate + CoA = 2 reduced [2Fe-2S]-[ferredoxin] + acetyl-CoA + CO2 + H(+)
Participants:
- 2 x oxidized [2Fe-2S]-[ferredoxin]: GENERIC:10000; reactive part [2Fe-2S](2+) (CHEBI:33737)
- pyruvate: CHEBI:15361; formula C3H3O3, charge -1; SMILES CC(=O)C(=O)[O-]
- CoA [coenzyme A(4−)]: CHEBI:57287; formula C21H32N7O16P3S, charge -4; SMILES CC(C)(COP(=O)([O-])OP(=O)([O-])OC[C@H]1O[C@@H](n2cnc3c(N)ncnc32)[C@H](O)[C@@H]1OP(=O)([O-])[O-])[C@@H](O)C(=O)NCCC(=O)NCCS
- 2 x reduced [2Fe-2S]-[ferredoxin]: GENERIC:10001; reactive part [2Fe-2S](1+) (CHEBI:33738)
- acetyl-CoA [acetyl-CoA(4−)]: CHEBI:57288; formula C23H34N7O17P3S, charge -4; SMILES CC(=O)SCCNC(=O)CCNC(=O)[C@H](O)C(C)(C)COP(=O)([O-])OP(=O)([O-])OC[C@H]1O[C@@H](n2cnc3c(N)ncnc32)[C@H](O)[C@@H]1OP(=O)([O-])[O-]
- CO2 [carbon dioxide]: CHEBI:16526; formula CO2, charge 0; SMILES O=C=O
- H(+) [hydron]: CHEBI:15378; formula H, charge 1; SMILES [H+]
Reaction SMILES (left to right): S1[Fe+]S[Fe+]1.S1[Fe+]S[Fe+]1.CC(=O)C(=O)[O-].CC(C)(COP(=O)([O-])OP(=O)([O-])OC[C@H]1O[C@@H](N2C=NC3=C2N=CN=C3N)[C@H](O)[C@@H]1OP(=O)([O-])[O-])[C@@H](O)C(=O)NCCC(=O)NCCS>>S1[Fe]S[Fe+]1.S1[Fe]S[Fe+]1.CC(=O)SCCNC(=O)CCNC(=O)[C@H](O)C(C)(C)COP(=O)([O-])OP(=O)([O-])OC[C@H]1O[C@@H](N2C=NC3=C2N=CN=C3N)[C@H](O)[C@@H]1OP(=O)([O-])[O-].O=C=O.[H+]
Status: approved, chemically balanced.
Gene Ontology function: GO:0019164 pyruvate synthase activity
Cross-references: EcoCyc PYRUFLAVREDUCT-RXN; MetaCyc PYRUFLAVREDUCT-RXN; KEGG R01196
Specific form of: a 2-oxocarboxylate + 2 oxidized [2Fe-2S]-[ferredoxin] + CoA = an acyl-CoA + 2 reduced [2Fe-2S]-[ferredoxin] + CO2 + H(+) (RHEA:42316)

Enzymes curated in Swiss-Prot (29 proteins, 13 organisms):
- Desulfocurvibacter africanus (Desulfovibrio africanus): por, Pyruvate:ferredoxin oxidoreductase (P94692; experimental; PMID:7612653)
- Moorella thermoacetica (strain ATCC 39073 / JCM 9320): Moth_0064, Pyruvate:ferredoxin oxidoreductase (Q2RMD6; physiological direction left-to-right and right-to-left; experimental; PMID:10878009, PMID:9214293)
- Methanocaldococcus jannaschii (strain ATCC 43067 / DSM 2661 / JAL-1 / JCM 10045 / NBRC 100440) (Methanococcus jannaschii): porB, Pyruvate synthase subunit PorB (Q57714); porA, Pyruvate synthase subunit PorA (Q57715); porC, Pyruvate synthase subunit PorC (Q57717)
- Methanosarcina barkeri (strain Fusaro / DSM 804): porA, Pyruvate synthase subunit PorA (P80521); porB, Pyruvate synthase subunit PorB (P80522); porC, Pyruvate synthase subunit PorC (P80523)
- Methanothermobacter marburgensis (strain ATCC BAA-927 / DSM 2133 / JCM 14651 / NBRC 100331 / OCM 82 / Marburg) (Methanobacterium thermoautotrophicum): porA, Pyruvate synthase subunit PorA (P80900); porB, Pyruvate synthase subunit PorB (P80901); porC, Pyruvate synthase subunit PorC (P80902)
- Methanothermobacter thermautotrophicus (strain ATCC 29096 / DSM 1053 / JCM 10044 / NBRC 100330 / Delta H) (Methanobacterium thermoautotrophicum): porB, Pyruvate synthase subunit PorB (O27771); porC, Pyruvate synthase subunit PorC (O27772); porA, Pyruvate synthase subunit PorA (P56810)
- Pyrococcus abyssi (strain GE5 / Orsay): porG, Pyruvate/ketoisovalerate oxidoreductases common subunit gamma (Q9UYY9); porA, Pyruvate synthase subunit PorA (Q9UYZ4); porB, Pyruvate synthase subunit PorB (Q9UYZ5)
- Pyrococcus endeavori: porG, Pyruvate/ketoisovalerate oxidoreductases common subunit gamma (P84819)
- Pyrococcus furiosus (strain ATCC 43587 / DSM 3638 / JCM 8422 / Vc1): porG, Pyruvate/ketoisovalerate oxidoreductases common subunit gamma (Q51799); porA, Pyruvate synthase subunit PorA (Q51804); porB, Pyruvate synthase subunit PorB (Q51805)
- Pyrococcus horikoshii (strain ATCC 700860 / DSM 12428 / JCM 9974 / NBRC 100139 / OT-3): porG, Pyruvate/ketoisovalerate oxidoreductases common subunit gamma (O58411); porB, Pyruvate synthase subunit PorB (O58417); porA, Pyruvate synthase subunit PorA (O73986)
- Thermococcus kodakarensis (strain ATCC BAA-918 / JCM 12380 / KOD1) (Pyrococcus kodakaraensis (strain KOD1)): porG, Pyruvate/ketoisovalerate oxidoreductases common subunit gamma (Q5JIK2)
- Thermococcus litoralis (strain ATCC 51850 / DSM 5473 / JCM 8560 / NS-C): porG, Pyruvate/ketoisovalerate oxidoreductases common subunit gamma (P84820)
- Thermotoga maritima (strain ATCC 43589 / DSM 3109 / JCM 10099 / NBRC 100826 / MSB8): porC, Pyruvate synthase subunit PorC (O05650); porA, Pyruvate synthase subunit PorA (O05651); porB, Pyruvate synthase subunit PorB (Q56317)

Literature: PMID:10607667, PMID:7612653, PMID:4324891, PMID:5217644
